Organism: Homo sapiens

Regulation collected from pathway and interaction resources:
- CDC42 (Cell division control protein 42 homolog) activates [this gene product] [HINT, HPRD, IntAct, KEGG, SPIKE, Wang; PMID 27524202, 31478661, 35271311, 8702968, 8756646, 17254974]
- RAC1 (Ras-related C3 botulinum toxin substrate 1) activates [this gene product] [HINT, HPRD, KEGG, SPIKE, Wang; PMID 35271311, 8756646, 8702968]
- MAP3K3 (Mitogen-activated protein kinase kinase kinase 3) acts on [this gene product] [PhosphoPoint, SPIKE; PMID 14743216, 17145710]
- PRKACA (cAMP-dependent protein kinase catalytic subunit alpha) acts on [this gene product] [PhosphoSite, iPTMnet; PMID 21460214, 21776420]
- AKAP11 (A-kinase anchor protein 11) activates [this gene product] [SIGNOR; PMID 21776420]
- Signalling regulators without a cited paper, each activates [this gene product]: RAC2, RAC3 [Wang]
- FOXP3 (Forkhead box protein P3) regulates transcription of [this gene product] [HTRIdb; PMID 20554955]
- RUNX1 (Runt-related transcription factor 1) regulates transcription of [this gene product] [PAZAR, ReMap, DoRothEA confidence B; PMID 20019798]
- Phosphorylation at Thr716 by PRKACA [PhosphoSite]
- Binding partners, no direction known: [this gene product] [HINT, HPRD; PMID 22493426, 27524202, 12376551, 8756646]; NFKBIB [CancerCellMap, NetPath, SPIKE, Wang; PMID 14743216, 17145710]; RELA [CancerCellMap, NetPath, SPIKE, Wang; PMID 14743216, 17145710]; RHOG [BioGRID, HPRD; PMID 12376551]

Intercellular roles and location: intracellular
NetPath pathways: Tumor necrosis factor (TNF) alpha

Target: IQGAP2
Identifier: Q13576
Protein name: Ras GTPase-activating-like protein IQGAP2